A pathway curated in 1 organisms.

Members:
- GDP-L-fucose synthase (EC 1.1.1.271), 1 protein: GDP-beta-L-fucose + NADP(+) = GDP-4-dehydro-alpha-D-rhamnose + NADPH + H(+)
- GDP-mannose 4,6-dehydratase (EC 4.2.1.47), 1 protein: GDP-alpha-D-mannose = GDP-4-dehydro-alpha-D-rhamnose + H2O
- UDP-glucose:undecaprenyl-phosphate glucose-1-phosphate transferase (EC 2.7.8.31), 1 protein: di-trans,octa-cis-undecaprenyl phosphate + UDP-alpha-D-glucose = alpha-D-glucosyl di-trans,octa-cis-undecaprenyl diphosphate + UMP

Pathway: colanic acid biosynthesis (exopolysaccharide biosynthesis).
